Pathway: dTTP biosynthesis
Organism: Escherichia coli O6:H1 (strain CFT073 / ATCC 700928 / UPEC)

Class: Pyrimidine metabolism

Member: Thymidylate synthase, gene thyA (c3422), UniProt P0A885, EC 2.1.1.45
  dUMP + (6R)-5,10-methylene-5,6,7,8-tetrahydrofolate = 7,8-dihydrofolate + dTMP [RHEA:12104]
  Location: Cytoplasm
  Evidence for the pathway: by sequence model
